Organism: Homo sapiens

Regulation collected from pathway and interaction resources:
- RUNX3 (Runt-related transcription factor 3) induces transcription of [this gene product] [SIGNOR, TRRUST, DoRothEA confidence D; PMID 17956589]
- hsa-miR-650 targets the mRNA of [this gene product] [miRTarBase, miRecords, ncRDeathDB; PMID 20381459, 23991130]
- hsa-miR-18a-5p targets the mRNA of [this gene product] [miRTarBase; PMID 31724220]
- hsa-miR-214 targets the mRNA of [this gene product] [miRTarBase; PMID 21106054]
- Binding partners, no direction known: EGLN1 [HPRD, Lit-BM-17; PMID 15897452, 17848618]; H3-4 [BioGRID, HINT, Lit-BM-17; PMID 17157298, 20953165]; H3C3 [BioGRID, DOMINO, HINT, Lit-BM-17, SPIKE; PMID 20705953, 32033221, 17157298, 18381289, 20053357, 31754246]; [this gene product] [BioGRID, HINT, Lit-BM-17; PMID 20445261, 18381289, 19187765, 22334692, 23624912, 20053357]; JADE2 [HINT, IntAct, Lit-BM-17; PMID 33961781, 20211142, 16387653, 26186194, 26496610]; KAT7 [HINT, HPRD; PMID 26496610, 31754246, 16387653]; RELA [HINT, HPRD, Lit-BM-17, SPIKE; PMID 15029197, 18779315, 23624912, 31754246, 16189514]; TP53 [BioGRID, HINT, HPRD, Lit-BM-17, SPIKE; PMID 18775696, 15251430, 15882981, 20053357, 23967213, 31754246, 12750254, 17954561, 21177815, 21454715, 16713569]

Intercellular roles and location: intracellular

Target: ING4
Identifier: Q9UNL4
Protein name: Inhibitor of growth protein 4